Pathway figure: A proposed model for C
Paper: The chlamydial periplasmic stress response serine protease cHtrA is secreted into host cell cytosol. Xiang Wu, et al. BMC Microbiol. 2011;11:87-87. PMC3107777, F8
Text mining of the figure suggests these Homo sapiens genes: C1QA, C1S, C1QB, C1R, C1QC

Caption: A proposed model for C. trachomatis secretion of effectors into host cell cytosol. When an infectious and metabolically inactive elementary body (EB) attaches to an epithelial cell, preexisting effectors such as TARP and CT694 can be injected into host cell cytosol via a single step type 3 secretion system (T3SS) for facilitating EB invasion. Once the internalized EB is differentiated into a non-infectious but metabolically active reticulate body (RB), newly synthesized chlamydial proteins can be secreted into host cell cytosol via either the single step T3SS (for example, secretion of CT847) or multi-step pathways. The C. trachomatis-secreted proteins (CtSPs) with an N-terminal signal sequence (termed Sec-CtSPs) such as cHtrA & CPAF may be translocated into periplasm via a SecY-dependent pathway while those without any N-terminal signal sequences (Nonsec-CtSPs) may be translocated into the periplasmic space via a novel translocon or a leaking T3SS pathway. The periplasmically localized CtSPs may exit the chlamydial organisms via an outer membrane vesicle (OMV) budding mechanism. The CtSP-laden vesicles in the inclusion lumen can enter host cell cytosol via vesicle fusion with or passing through the inclusion membrane. That's why CT621 can be visualized in granules in the lumen of inclusion and its secretion can also be inhibited by C1, a small molecule inhibitor known to target bacterial T3SS.
